2-keto-4-methylthiobutyric acid
organism not stated, Comparative Toxicogenomics Database, MeSH C014632

Effects on cell and tissue processes:
- 2-keto-4-methylthiobutyric acid affects the reaction [Diquat results in increased cell death], in Hepatocytes, Cells, Cultured, Microsomes (PMID 3505239)
